MNXR193452: reaction in the MetaNetX namespace

Reaction: 4alpha-methylhydroxy-5alpha-cholest-7,24-dien-3beta-ol + 2 an oxidized b-type cytochrome + H2O = 2 a reduced b-type cytochrome + O2 + 4alpha-methyl-5alpha-cholesta-7,24-dien-3beta-ol
Not balanced or not checked.

The same reaction in each source database:
- MetaCyc RXN-21833: 4alpha-methyl-5alpha-cholesta-7,24-dien-3beta-ol + 2 a ferrocytochrome b5 + dioxygen + 2 H+ => 4alpha-methylhydroxy-5alpha-cholest-7,24-dien-3beta-ol + 2 a ferricytochrome b5 + H2O
